DCX: innate immunity interactions
Curated in InnateDB. Organism: Homo sapiens.

APP interacts with DCX (physical association). protein array, PMID 21832049
TRIM23 interacts with DCX (physical association). two hybrid, PMID 25416956